Decreased plasma RA level
Key event 1642, AOP-Wiki

Level of organisation: Tissue
Upstream events: Decreased retinoic acid (RA) synthesis
Downstream events: Altered, Photoreceptor patterning

Part of:
- Inhibition of retinaldehyde dehydrogenase leads to population decline (AOP 297, as key event)